Fructose-bisphosphate aldolase B (gene ALDOB, UniProt Q3T0S5, BMDBP00534)

Organism: Bos taurus
Type: enzyme
EC: 4.1.2.13
General function: Carbohydrate transport and metabolism

Reactions:
Fructose 1-phosphate <=> Dihydroxyacetone phosphate + Glyceraldehyde

Pathways:
Carbohydrate degradation; D-glyceraldehyde 3-phosphate and glycerone phosphate from D-glucose: step 4/4; Fructose and Mannose Degradation (SMP0087197); Gluconeogenesis (SMP0087223); Glycolysis (SMP0087222); Pentose Phosphate Pathway (SMP0087246); Warburg Effect (SMP0087270)

Associated metabolites:
Fructose 1,6-bisphosphate; D-Glyceraldehyde 3-phosphate; Dihydroxyacetone phosphate